Pathway figure: Schematic representation of the proposed compensatory and synergistic modes of NIA/NR/NOA1-dependent NO production and HY1 expression in salt-tolerance signalling pathway
Paper: Roles of NIA/NR/NOA1-dependent nitric oxide production and HY1 expression in the modulation of Arabidopsis salt tolerance. Yanjie Xie, et al. J Exp Bot. 2013 Jul;64(10):3045-3060. PMC3741688, F7
Candidate Homo sapiens genes, from OCR of the figure and alias matching: NOA1, FSD1

Caption: Schematic representation of the proposed compensatory and synergistic modes of NIA/NR/NOA1-dependent NO production and HY1 expression in salt-tolerance signalling pathway. The relay of short-term signalling and long-term salt adaptation was mediated by unknown mechanisms/factors (question mark). The ZAT10/12-mediated antioxidant defence might be involved in the overlapping. The mutation of NIA/NR/NOA1 or HY1 was accompanied with the compensated upregulation of HY1 expression or NIA/NR/NOA1-associated NO production. However, the short-term compensatory mode followed by the downregulation of antioxidant defence system (cAPX1/2 and FSD1, etc.) was not sufficient for long-term salt tolerance. Hypersensitivity and corresponding parameters could be partially reversed by NO- (in particular) or CO-releasing compounds, a synergistic mode. In the NO/CO-deficient quadruple mutant, the application of NO- (in particular) or CO-releasing compounds could differentially trigger ZAT10/12-mediated long-term antioxidant defence, thus leading to the salt-tolerance phenotype.
